Adenylate kinase (Adenylate kinase 5, ak5, UniProt A5PMF1)

Organism: not recorded

Reactions catalysed
Thiamine pyrophosphate + Adenosine diphosphate => Thiamine triphosphate + Adenosine monophosphate